Automatic matches of the figure's words to Homo sapiens gene names (unchecked): HNRNPU, YBX1, STAT3, MIR601, HNRNPA2B1, RRM1, RRM2, HNRNPA1, MEX3C, ANXA2, MVP, QKI, MIR1246, MIR208A, FUS, FMR1, SRSF1
Automatic matches of the figure's words to Mus musculus gene names (unchecked): Hnrnpu, Ybx1, Stat3, Mir2137, Hnrnpa2b1, Rrm1, Rrm2, Mir3470a, Hnrnpa1, Mex3c, Anxa2, Mvp, Qki, Fus, Fmr1, Srsf1

Caption: RBPs and miRNA sequences in the regulation of miRNA sorting into exosomes. (A) illustrates several representative RBPs from the hnRNP family, including hnRNPA2B1, hnRNPQ, hnRNPA1, and hnRNPU. These proteins bind to miRNAs by recognizing specific EXOmotifs (such as GGAG and CAUUG). This binding depends on the RRMs of the RBPs and may also be regulated by signaling pathways, such as the STAT3 signaling pathway; (B) shows that other RBPs, such as YBX1, HuR, and MVP, also form complexes with their target miRNAs by recognizing specific EXOmotifs. These complexes are directed to MVBs via intracellular transport mechanisms. Some RBPs, such as YBX1, can interact with the ESCRT machinery, thereby facilitating the selective loading of specific miRNAs into ILVs, which are ultimately released as exosomes. RBP: RNA-binding protein; hnRNP: heterogeneous nuclear ribonucleoprotein; hnRNPA2B1: heterogeneous nuclear ribonucleoprotein A2B1; hnRNPQ: heterogeneous nuclear ribonucleoprotein Q; hnRNPA1: heterogeneous nuclear ribonucleoprotein A1; hnRNPU: heterogeneous nuclear ribonucleoprotein U; EXOmotif: exosomal motif; STAT3: signal transducer and activator of transcription 3; YBX1: Y-box binding protein 1; HuR: human antigen R; MVP: major vault protein; MVB: multivesicular body; ESCRT: endosomal sorting complex required for transport; ILV: intraluminal vesicle; LC3: microtubule-associated protein 1 light chain 3; NURR: nuclear receptor receptor family
Paper: Exosome miRNA sorting controlled by RNA-binding protein-motif interactions. Zixuan Huang, et al. Extracell Vesicles Circ Nucl Acids. 2025;6(3). PMC12540272, F3
Pathway figure: RBPs and miRNA sequences in the regulation of miRNA sorting into exosomes
